MDFI (MyoD family inhibitor)
Signalling relations curated in SPIKE. Organism: Homo sapiens.

- Interacts with: ZNF205 (IP) [PMID 16189514, 16713569]; INTS11 (IP) [PMID 16189514, 16713569]; NECTIN2 (IP) [PMID 16189514, 16713569]; KIAA0408 (IP) [PMID 16189514, 16713569]; TINAGL1 (Y2H) [PMID 16189514, 17145710]; TRPV6 (IP) [PMID 16189514, 16713569]; ZNF426 (IP) [PMID 16189514, 16713569]; ZBTB24 (IP) [PMID 16189514, 16713569]; NPDC1 (IP) [PMID 16189514, 16713569]; PIN1 (IP) [PMID 16189514, 16713569]; PGLS (IP) [PMID 16189514, 16713569]; CNNM3 (IP) [PMID 16189514, 16713569]; CRY1 (IP) [PMID 16189514, 16713569]; ZNF764 (Y2H) [PMID 16189514, 17145710]; ZNF440 (IP) [PMID 16189514, 16713569]; SPMAP2 (IP) [PMID 16189514, 16713569]; CCDC116 (Y2H) [PMID 17145710]; SLC33A2 (Y2H) [PMID 16189514, 17145710]; SLC35A2 (IP) [PMID 16713569]; NR1H2 (IP) [PMID 16189514, 16713569]; FBXW5 (IP) [PMID 16189514, 16713569]; ZNF439 (IP) [PMID 16189514, 16713569]; DCAF8 (IP) [PMID 16189514, 16713569]; ZBTB25 (IP) [PMID 16189514, 16713569]; CCDC120 (Y2H) [PMID 17145710]
- Interacts with: ZNF124 (Y2H) [PMID 16189514]; ZNF136 (IP) [PMID 16713569]; ZNF408 (IP) [PMID 16189514, 16713569]; DNPEP (IP) [PMID 16713569]; LRRN4 (IP) [PMID 16189514, 16713569]; CRX (IP) [PMID 16189514, 16713569]; BAALC (IP) [PMID 16189514, 16713569]; LRCH4 (IP) [PMID 16189514, 16713569]; HOXB9 (IP) [PMID 16189514, 16713569]; ZNF417 (IP) [PMID 16189514, 16713569]; THAP7 (IP) [PMID 16189514, 16713569]; PHLDA1 (IP) [PMID 16189514, 16713569]; ZNF679 (IP) [PMID 16189514, 16713569]; MCM5 (IP) [PMID 16189514, 16713569]; CATSPER1 (IP) [PMID 16189514, 16713569]; TRAF3IP2 (IP) [PMID 16189514, 16713569]; CHIC2 (IP) [PMID 16189514, 16713569]; IQUB (Y2H) [PMID 16189514]; SFI1 (IP) [PMID 16713569]; ZNF646 (IP) [PMID 16189514, 16713569]; FZD9 (IP) [PMID 16189514, 16713569]; LMO3 (IP) [PMID 16713569]; MDFI (Y2H) [PMID 16189514]; MDFI (Y2H) [PMID 16189514]; CBX2 (IP) [PMID 16189514, 16713569]
- Interacts with: DKK1 (IP) [PMID 16189514, 16713569]; RFX2 (IP) [PMID 16189514, 16713569]; DUSP6 (IP) [PMID 16189514, 16713569]; HYPK (Y2H) [PMID 16189514]; DHRS1 (IP) [PMID 16189514, 16713569]; CBFA2T2 (IP) [PMID 16189514, 16713569]; C8orf48 (Y2H) [PMID 16189514, 17145710]; DISP3 (Y2H) [PMID 17145710]; GPRIN2 (IP) [PMID 16189514, 16713569]; SPG7 (IP) [PMID 16713569]; NTAQ1 (Y2H) [PMID 16189514, 17145710]; SIX1 (IP) [PMID 16189514, 16713569]; SLC9A1 (IP) [PMID 16189514, 16713569]; AP5Z1 (Y2H) [PMID 16189514]; VPS72 (IP) [PMID 16189514, 16713569]; TAP1 (IP) [PMID 16189514, 16713569]; AQP5 (IP) [PMID 16189514, 16713569]; METTL17 (Y2H) [PMID 17145710]; FAM124B (Y2H) [PMID 16189514, 17145710]; AASDHPPT (IP) [PMID 16189514, 16713569]; DDX19A (IP) [PMID 16189514, 16713569]; FASTK (IP) [PMID 16713569]; ZNF707 (Y2H) [PMID 16189514, 17145710]; CCDC183 (Y2H) [PMID 16189514]; HOXA1 (IP) [PMID 16189514, 16713569]
- Interacts with: ILF3 (IP) [PMID 16189514, 16713569]; EWSR1 (IP) [PMID 16189514, 16713569]; GNAI2 (IP) [PMID 16189514, 16713569]; ZNF581 (IP) [PMID 16189514, 16713569]; ATG12 (IP) [PMID 16189514, 16713569]; PIDD1 (IP) [PMID 16189514, 16713569]; ATXN7L2 (IP) [PMID 16713569]; EBI3 (IP) [PMID 16189514, 16713569]; ZNF607 (IP) [PMID 16189514, 16713569]; ZNF559 (IP) [PMID 16189514, 16713569]; LASP1 (IP) [PMID 16189514, 16713569]; ZNF101 (IP) [PMID 16189514, 16713569]; RABL6 (IP) [PMID 16713569]; AKAP17A (IP) [PMID 16189514, 16713569, 17145710]; SLC35D4 (Y2H) [PMID 16189514, 17145710]; SERF2 (IP) [PMID 16713569]; OTX1 (IP) [PMID 16189514, 16713569]; AQP1 (IP) [PMID 16189514, 16713569]; REX1BD (Y2H) [PMID 16189514]; BAHD1 (IP) [PMID 16189514, 16713569]; MYOG (IP) [PMID 16713569]; CCDC185 (Y2H) [PMID 16189514]; ATN1 (IP) [PMID 16713569]